Lymphatic tissues
Organism: Homo sapiens
Source: UniProt tissue, tissue

Members (3):
- LGALS9, MDFIC, ZBP1